The Potential Roles of Fumarate as an OncometaboliteThe KEAP1 protein is part of an E3 ubiquitin ligase, which under normal physiological conditions targets NRF2 for polyubiquitination and subsequent degradation ()
Renal Cyst Formation in Fh1-Deficient Mice Is Independent of the Hif/Phd Pathway: Roles for Fumarate in KEAP1 Succination and Nrf2 Signaling. Julie Adam, et al. Cancer Cell. 2011 Oct 18;20(4):524-537. PMC3202623, F7

The Potential Roles of Fumarate as an OncometaboliteThe KEAP1 protein is part of an E3 ubiquitin ligase, which under normal physiological conditions targets NRF2 for polyubiquitination and subsequent degradation (). Critical cysteine residues in KEAP1 are modified by fumarate via succination. We propose that succination impairs the ability of KEAP1 to negatively regulate NRF2, thus facilitating transcription of genes that contain an ARE () in the promoter region.

Candidate Mus musculus genes, from OCR of the figure and alias matching: Keap1, Gsta1, 106821731
